A human disease entry

The disease described above: Infantile hepatic hemangioma
KEGG disease H01875
Category: Neoplasm

Infantile hepatic hemangioma (IHH), although rare, is the most common benign hepatic vascular tumor in the first year of age. They are sub-classified in focal, multiple and diffuse lesions, based on degree of unaffected liver parenchyma. Most lesions are clinically silent and self-limiting, whereas others can become symptomatic, manifesting as cardiac failure, fulminant hepatic failure and abdominal compartment syndrome. The term IHH is preferred to "hemangioendothelioma" because the clinical and biologic behavior is similar to infantile hemangiomas that affect the skin and other parts of the body.

Classification:
- Human diseases in ICD-11 classification > 02 Neoplasms > Benign neoplasms, except of lymphoid, haematopoietic, central nervous system or related tissues > Benign mesenchymal neoplasms > 2E81  Benign vascular neoplasms

Cross-references:
- ICD-11: 2E81.2Y
- MeSH: D006391

References:
- Kassarjian A et al. Infantile hepatic hemangiomas: clinical and imaging findings and their correlation with therapy. AJR Am J Roentgenol 182:785-95 (2004) doi:10.2214/ajr.182.3.1820785
- Christison-Lagay ER et al. Hepatic hemangiomas: subtype classification and development of a clinical practice algorithm and registry. J Pediatr Surg 42:62-7; discussion 67-8 (2007) doi:10.1016/j.jpedsurg.2006.09.041
- Vergine G et al. Efficacy of propranolol treatment in thyroid dysfunction associated with severe infantile hepatic hemangioma. Horm Res Paediatr 78:256-60 (2012) doi:10.1159/000337253
- Varrasso G et al. Propranolol as first-line treatment for life-threatening diffuse infantile hepatic hemangioma: A case report. Hepatology 66:283-285 (2017) doi:10.1002/hep.29028
- Hsi Dickie B et al. Hepatic vascular tumors. Semin Pediatr Surg 23:168-72 (2014) doi:10.1053/j.sempedsurg.2014.06.018
- Gnarra M et al. History of the infantile hepatic hemangioma: From imaging to generating a differential diagnosis. World J Clin Pediatr 5:273-80 (2016) doi:10.5409/wjcp.v5.i3.273
